Tricarboxylic acid cycle in Rhodopseudomonas palustris (strain BisB5)

Class: Carbohydrate metabolism

Sub-pathway: succinate from succinyl-CoA (ligase route)
Step 1 of 1: Succinate--CoA ligase [ADP-forming] subunit beta, gene sucC (RPD_0536), UniProt Q13DR5, EC 6.2.1.5
  succinyl-CoA + ADP + phosphate => succinate + ATP + CoA [RHEA:17661]
  succinyl-CoA + GDP + phosphate => GTP + succinate + CoA [RHEA:22120]
  Cofactors: Mg(2+)
  Function: Succinyl-CoA synthetase functions in the citric acid cycle (TCA), coupling the hydrolysis of succinyl-CoA to the synthesis of either ATP or GTP and thus represents the only step of substrate-level phosphorylation in the TCA. The beta subunit provides nucleotide specificity of the enzyme and binds the substrate succinate, while the binding sites for coenzyme A and phosphate are found in the alpha subunit.
  Evidence for the pathway: by sequence model
